# Salmeterol Drug Metabolism Action Pathway (PW145038)

Organism: Homo sapiens
Category: Drug Action

## Compounds and other labels in the diagram
Salmeterol